Regulon: T-box(Gly) regulon
Species: Clostridium tetani E88
Database: RegPrecise 3
Biological process: Amino acid metabolism
Effector: Gly-tRNA
Regulator family: RF00230
Regulog: T-box(Gly) - Clostridiaceae
Regulator type: RNA regulatory element
Size: 1 genes in 1 operons
Method: comparative genomics reconstruction; positions are relative to the first gene's start codon

Regulated operons:
Operon glyS
  Element: ATACCACGATGATAG... at -223 (score 81)
  glyS (CTC00212): Glycyl-tRNA synthetase (EC 6.1.1.14)
